Pathway figure: Scheme of the effect of the Toona sinensis and Moschus decoction on cell cycle arrest in HeLa cells
Paper: Toona Sinensis and Moschus Decoction Induced Cell Cycle Arrest in Human Cervical Carcinoma HeLa Cells. Hong Zhen, et al. Evid Based Complement Alternat Med. 2014;2014:121276. PMC3910463, Figure 5
Possible Homo sapiens genes, matched automatically to the figure's text: CDK19, CDKL5, CDK9, CDK8, CDK6, CDKL4, CDK13, CDK15, CDK3, CDK7, CDK11A, CDK12, CDK14, CDK20, CDK16, E2F3, CDK10, CDK4, CDK5, CDK1, CDK18, CDKL3, CDKL2, CYCS, CDK17, CDK2, CDK11B, CDKL1

Caption: A scheme of the effect of the Toona sinensis and Moschus decoction on cell cycle arrest in HeLa cells. The RB pathway (CDK inhibitor-Cyc/CDK-RB-E2F3) is partially responsible for the decoctioninduced S-phase cell cycle arrest.
